Moore2023 - Gloeocapsopsis dulcis model  (BioModels MODEL2303050001): Isoquinoline alkaloid biosynthesis
Organism: Gloeocapsopsis dulcis
1 reaction.
The model assigns no subsystems; reactions are grouped by the KEGG pathway of their KEGG reaction, so a group may be only a fragment of its pathway.

1. L-Tyrosine:2-oxoglutarate aminotransferase, EC 2.6.1.57, 2.6.1.1, 2.6.1.9, 2.6.1.5
   2-Oxoglutarate + L-Tyrosine <-> L-Glutamate + p-hydroxyphenylpyruvate  (cytosol)
   Rhea 15096; KEGG R00734; MetaNetX MNXR105000